A compound

Reactions
* GDP-mannose + Heteroglycan <=> GDP + this compound (R03768, EC 2.4.1.48)

This compound is 2-alpha-D-Mannosylheteroglycan.
KEGG compound C04097
Also called: 2-alpha-D-Mannosyl-heteroglycan

Cross-references
* PubChem: 6788
